MNXR176742: RXN-2081.c

Reaction: S-adenosyl-L-homocysteine + Methylesterified-homogalacturonan = S-adenosyl-L-methionine + 1-4-alpha-D-galacturonosyl
Mass and charge balanced.
EC numbers: 2.1.1.-

The same reaction in each source database:
- ModelSEED rxn23767 (RXN-2081.c): S-Adenosyl-L-methionine + 1-4-alpha-D-galacturonosyl = S-Adenosyl-homocysteine + Methylesterified-homogalacturonan
- ModelSEED rxn23768 (RXN-2081.v): S-Adenosyl-L-methionine + 1-4-alpha-D-galacturonosyl = S-Adenosyl-homocysteine + Methylesterified-homogalacturonan
